KinT, Thioesterase (MITE MITE0000322; genpept MHN9097960.1)

standalone ArCP–TE  didomain protein (standalone ArCP–TE  didomain protein, acting trans)  

Reaction 1: cyclization. Intramolecular  cyclization of hydroxy-ornithine in kineochelin siderophore
  *C(=O)[C](CCCNO)NC(=O)[C](CO)NC(=O)[C](CO)NC(=O)[C](CCCN(O)C=O)NC(=O)CNC(=O)[C@]1N=C(c2ccccc2O)O[C@]1C => C[C@]1OC(c2ccccc2O)=N[C@]1C(=O)NCC(=O)NC(CCCN(O)C=O)C(=O)NC(CO)C(=O)NC(CO)C(=O)NC1CCCN(O)C1=O (Intramolecular cyclization of hydroxy-ornithine in kineochelin siderophore) [intermediate]
  reaction SMARTS: [#6@:1]1(/[#6:2](-[#7:4]-[#6:5]-[#6:6](-[#7:8]\[#6@:9](-[#6:17](-[#7:19]\[#6@@:20](-[#6:23](-[#7:25]/[#6@@:26](-[#6:29](-[#7:31]/[#6@:32](-[#6:38](-[*])=[#8:39])-[#6:33]-[#6:34]-[#6:35]-[#7:36]-[#8:37])=[#8:30])-[#6:27]-[#8:28])=[#8:24])-[#6:21]-[#8:22])=[#8:18])-[#6:10]-[#6:11]-[#6:12]-[#7:13](-[#6:15]=[#8:16])-[#8:14])=[#8:7])=[#8:3])-[#7:42]=[#6:44](-[#6:46]2:[#6:50]:[#6:51]:[#6:49]:[#6:47]:[#6:48]:2-[#8:52])-[#8:43]-[#6@@:41]-1\[#6:45]>>[#6@:1]1(/[#6:2](-[#7:4]-[#6:5]-[#6:6](-[#7:8]\[#6@:9](-[#6:17](-[#7:19]\[#6@@:20](-[#6:23](-[#7:25]/[#6@@:26](-[#6:29](-[#7:31]/[#6@@:32]2-[#6:38](-[#7:36](-[#8:37])-[#6:35]-[#6:34]-[#6:33]-2)=[#8:39])=[#8:30])-[#6:27]-[#8:28])=[#8:24])-[#6:21]-[#8:22])=[#8:18])-[#6:10]-[#6:11]-[#6:12]-[#7:13](-[#6:15]=[#8:16])-[#8:14])=[#8:7])=[#8:3])-[#7:42]=[#6:44](-[#6:46]2:[#6:50]:[#6:51]:[#6:49]:[#6:47]:[#6:48]:2-[#8:52])-[#8:43]-[#6@@:41]-1\[#6:45]
  evidence: Inference from genomic data and chemical structure; doi:10.64898/2026.02.23.707395

References: doi:10.64898/2026.02.23.707395